P53-Driven Anticancer Effect of Ribes fasciculatum Extract on AGS Gastric Cancer Cells
The p53-Driven Anticancer Effect of Ribes fasciculatum Extract on AGS Gastric Cancer Cells. Myeong-Jin Kim, et al. Life (Basel). 2022 Feb;12(2):303. PMC8876336, F7

The molecular regulatory mechanism underlying Ribes fasciculatum extract (RFE) in AGS cells. Continuous arrows indicate signal enhancement, dotted arrows indicate signal attenuation, and blocked arrows inhibit the activity of the corresponding protein. RFE inhibits the EGFR signaling pathway and increases the activity of p53.
